A KEGG ortholog group

Functional classification
- KEGG Orthology (KO) > Brite Hierarchies > Protein families: metabolism > Peptidases and inhibitors
- KEGG Orthology (KO) > Brite Hierarchies > Protein families: signaling and cellular processes > G protein-coupled receptors
- Peptidases and inhibitors > Mixed peptidases > Family P2
- G protein-coupled receptors > Adhesion receptor family > Others

Name of this ortholog: adhesion G-protein coupled receptor F3
KEGG ortholog K08456
Symbol: ADGRF3, GPR113

Genes in model organisms
- Homo sapiens (human): ADGRF3
- Mus musculus (house mouse): Adgrf3
- Rattus norvegicus (rat): Adgrf3
- Danio rerio (zebrafish): adgrf3a, adgrf3b

References
- LopezJimenez ND et al. Two novel genes, Gpr113, which encodes a family 2 G-protein-coupled receptor, and Trcg1, are selectively expressed in taste receptor cells. Genomics 85:472-82 (2005) PMID:15780750
